MNXR178475: RXN0-6361.c

Reaction: nitric oxide (MNXM1107902) + CPLX0-7756 (MNXM507166) = CPLX0-8047 (MNXM507174)
Not balanced or not checked.
Compounds:
- nitric oxide (MNXM1107902; chebi:16480), NO, charge 0, SMILES [N]=O
- CPLX0-7756 (MNXM507166; seedM:cpd29157)
- CPLX0-8047 (MNXM507174; seedM:cpd29165)

The same reaction in each source database:
- ModelSEED rxn28737 (RXN0-6361.c): NO + CPLX0-7756 = CPLX0-8047
